Compound iodine glycerin (JP19)
KEGG drug D04412
Also called: Lugol (TN)

## Properties
Component: Iodine, Liquefied phenol, Glycerin

## Efficacy
Antiseptic, Disinfectant

## Classification
Therapeutic category of drugs in Japan > 2  Agents affecting individual organs > 27  Dental preparations > 279  Miscellaneous > 2790  Miscellaneous
Classification of Japanese OTC drugs > Agents for dental and stomatological use > 73 Stomatologic and laryngologic remedies (incl. toche without claims for cough and phlegm)
Drugs listed in the Japanese Pharmacopoeia > Chemicals

## Comment
Therapeutic category: 2790
Product: D04412<JP>

## Cross-references
PubChem: 17398098
